Leucine Biosynthesis (PW002475)

Organism: Saccharomyces cerevisiae S288C
Source: YMDB

Metabolites
Coenzyme A; 2-Isopropylmalic acid; NAD; NADH; Oxoglutaric acid; (S)-3-methyl-2-oxovaleric acid; L-Glutamic acid; Acetyl-CoA; 3-Isopropylmalate; L-Leucine; Ketoleucine; 2-Isopropylmaleic acid; (2S)-2-Isopropyl-3-oxosuccinate; hydron; water; Carbon dioxide; 2-Hydroxy-2-isopropylbutanedioic acid